bacitracin transport system ATP-binding protein
KEGG ortholog K19309
Symbol: bcrA

Pathways:
  ABC transporters (map02010)

Functional classification:
  KEGG Orthology (KO) > Brite Hierarchies > Protein families: signaling and cellular processes > Transporters
  Transporters > ABC transporters, prokaryotic type > ABC-2 type and other transporters > Bacitracin transporter

Cross-references:
  COG: COG1131
  TC: 3.A.1.131.1

References:
  Podlesek Z et al. Bacillus licheniformis bacitracin-resistance ABC transporter: relationship to mammalian multidrug resistance. Mol Microbiol 16:969-76 (1995) PMID:7476193
  Podlesek Z et al. The role of the bacitracin ABC transporter in bacitracin resistance and collateral detergent sensitivity. FEMS Microbiol Lett 188:103-6 (2000) doi:10.1111/j.1574-6968.2000.tb09176.x
